Regulog: ydaO-yuaA - Cyanobacteria
Species: Cyanobacteria
Database: RegPrecise 3
Biological process: Cell wall metabolism; Osmotic stress response
Regulator family: RF00379
Regulator type: RNA regulatory element
Genomes: Synechococcus sp. PCC 7002 (3 genes); Cyanothece sp. PCC 8801 (3 genes); Nostoc sp. PCC 7120 (4 genes); Cyanothece sp. PCC 7425 (2 genes); Microcystis aeruginosa NIES-843 (1 genes)

Regulated gene orthologs, most conserved first:
- tauC (ABC-type nitrate/sulfonate/bicarbonate transport system, permease component): 3 of 5 genomes (SYNPCC7002_G0016, PCC8801_3675, all3036)
- COG1055 (Na+/H+ antiporter NhaD and related arsenite permeases, COG1055): 3 of 5 genomes (all3033, Cyan7425_5261, MAE_59110)
- tauA (ABC-type nitrate/sulfonate/bicarbonate transport system, substrate-binding protein): 2 of 5 genomes (SYNPCC7002_G0015, PCC8801_3676)
- tauB (ABC-type nitrate/sulfonate/bicarbonate transport system, ATP-binding protein): 2 of 5 genomes (SYNPCC7002_G0014, PCC8801_3677)
- PF00582 (Hypothetical protein): 2 of 5 genomes (all3034, Cyan7425_4306)
- COG0438 (Glycosyltransferase (EC 2.4.1.-)): 1 of 5 genomes (alr3370)
